MNXR192904: L-cysteine--[L-cysteinyl-carrier protein] ligase

Reaction: a holo [ClbJ non-ribosomal peptide synthase] + ATP + L-cysteine = L-cysteinyl-[ClbJ non-ribosomal peptide synthase] + diphosphate + AMP
Mass and charge balanced.
Compounds:
- a holo [ClbJ non-ribosomal peptide synthase] (MNXM1134227; metacycM:ClbJ-NRPS), C14H25N3O8PS*2, charge -1, SMILES [*]N[C@@H](COP(=O)([O-])OCC(C)(C)[C@@H](O)C(=O)NCCC(=O)NCCS)C([*])=O
- ATP (MNXM3; chebi:30616), C10H12N5O13P3, charge -4, SMILES NC1=NC=NC2=C1N=CN2[C@@H]1O[C@H](COP(=O)([O-])OP(=O)([O-])OP(=O)([O-])[O-])[C@@H](O)[C@H]1O
- L-cysteine (MNXM738068; chebi:35235), C3H7NO2S, charge 0, SMILES [NH3+][C@@H](CS)C(=O)[O-]
- L-cysteinyl-[ClbJ non-ribosomal peptide synthase] (MNXM1134258; metacycM:Cys-ClbJ-NRPS), C17H31N4O9PS2*2, charge 0, SMILES [*]N[C@@H](COP(=O)([O-])OCC(C)(C)[C@@H](O)C(=O)NCCC(=O)NCCSC(=O)[C@@H]([NH3+])CS)C([*])=O
- diphosphate (MNXM11; chebi:33019), HO7P2, charge -3, SMILES [H]OP(=O)([O-])OP(=O)([O-])[O-]
- AMP (MNXM728294; chebi:456215), C10H12N5O7P, charge -2, SMILES NC1=NC=NC2=C1N=CN2[C@@H]1O[C@H](COP(=O)([O-])[O-])[C@@H](O)[C@H]1O
EC numbers: 6.2.1.69 (L-cysteine--[L-cysteinyl-carrier protein] ligase)

The same reaction in each source database:
- MetaCyc RXN-21149: ATP + L-cysteine + a holo [ClbJ non-ribosomal peptide synthase] => AMP + diphosphate + L-cysteinyl-[ClbJ non-ribosomal peptide synthase]
